TRAP1: pathway-derived functional interactions
Reactome functional interaction network. Organism: Homo sapiens.

TRAP1 inhibits (-) [inhibition] SDHA, SDHB, SDHC, SDHD.